 L-lactate dehydrogenase A-like 6B (L-lactate dehydrogenase A-like 6B, LDHAL6B, UniProt Q9BYZ2)

Organism: Homo sapiens
EC: 1.1.1.27

Reactions catalysed:
2-Hydroxybutyric acid + NAD <=> 2-Ketobutyric acid + NADH + Hydrogen Ion